CYP24A1: pathway-derived functional interactions
Reactome functional interaction network. Organism: Homo sapiens.

CYP24A1 acts on [activation] FDX1.
CYP24A1 is acted on by [catalysis] VDR.